Zinc
Danio rerio, Comparative Toxicogenomics Database, MeSH D015032

Zinc results in decreased expression of mRNA:
- aprt, arg2, arhgap42a, astn1, bin2a, c8g, camsap1a, cdc14b, cdk5r2a, chchd10, chrne, chst10, crtac1a, crygm3, cyp27c1, dazl, ddit4, ddx18, dffb, dlx4a, dlx5a, drc2, dsg2.1, eapp, edc3, eif4g2a, epas1a, exosc4, ezh2, fabp7a, fkbp5, fmr1, gja1b, gmnn, gpx4a, grsf1, gtf2a1, HBZ, hmgb3b, hmgcs1, hnf1bb, hoxa3a, hsd3b7, ilf2, itih2, kctd15a, kctd5a, klf6a, lgals1l1, macc1, mdkb, me2, mettl27, mfge8a, mphosph8, mrps28, mt2, mtfr1l, mtmr6, mtmr7a, myef2, myh10, nasp, neurod1, notch1a, nr5a1a, nudt3a, nxph1, opa3, pank4, pde6c, pdk4, podxl, ppa1a, prickle1b, rab4b, rasal2, rdh12, rnf17, rrm2, rspo3, rtn1a, rybpa, scinlb, scp2a, sepsecs, setd4, slc22a7b.1, st6gal1, styx, sult4a1, supv3l1, syt4, tatdn2, tbc1d19, tefm, th, tmc4, tnpo3, tpd52l1, ttc33, ttc9c, ugp2b, vps26b, vrtn, wee2, wt1a, zbtb35, zp3b (PMID 20932299)
- efnb2a, kdr, mid1, runx2b, tbx1, ventx (PMID 33645740)

Zinc deficiency results in increased expression of mRNA:
- aclya, acss2, arf2a, atic, atoh8, ATP6V1E1, cog1, csnk1a1, ctps1a, cux1a, dok1b, dusp7, epn2, esrra, fam53b, fdx2, fli1, foxl1, galnt7, gngt2b, gnrh3, gsdmeb, hadhab, hebp2, hexd, higd1a, hjv, hmga2, hp, hprt1l, incenp, ino80c, irx1b, ipo5, lrriq1, map2, med23, mhc1ufa, micos10, mid1ip1a, nanog, ndc1, nkx2.4b, nob1, optn, pcmtl, pkp2, pou2f1b, psma6a, psmd9, rorca, rsph14, rundc3ab, slc26a5, slc39a6, smo, socs3a, spdya, tbc1d16, tm9sf2, tnnc1a, tnnt2a, tomm40, ttll4, usb1, vcanb, wnt4, zc3h18, zdbf2, zdhhc4 (PMID 20932299)
- slc30a7, slc39a1 (PMID 28837703)

Zinc results in increased expression of mRNA:
- cat, nfe2l2a, sod1 (PMID 27323295)
- MT1 (PMID 17269467)
- mt2 (PMID 16690118)

Zinc deficiency results in decreased expression of mRNA:
- ins (PMID 28837703)

Interactions in context:
- [Nickel co-treated with Zinc] results in decreased expression of EFNB2 mRNA (PMID 33645740)
- [Zinc deficiency co-treated with sodium arsenite] results in decreased expression of INS mRNA (PMID 28837703)
- [Nickel co-treated with Zinc] results in decreased expression of KDR mRNA (PMID 33645740)
- [Zinc co-treated with Nickel] results in decreased expression of MID1 mRNA (PMID 33645740)
- Zinc promotes the reaction [MTF1 protein binds to MT1 promoter] (PMID 17269467)
- [Cadmium co-treated with Zinc] results in increased expression of MT2 mRNA (PMID 21756885)
- Zinc inhibits the reaction [Cadmium results in increased expression of MT2 mRNA] (PMID 21756885)
- Zinc affects the localization of and results in increased activity of MTF1 protein (PMID 17269467)
- [Zinc deficiency co-treated with sodium arsenite] results in decreased expression of NFE2L2A mRNA (PMID 28837703)
- [Zinc deficiency co-treated with sodium arsenite] results in decreased expression of NFE2L2B mRNA (PMID 28837703)
- [Zinc deficiency co-treated with sodium arsenite] results in decreased expression of OGG1 mRNA (PMID 28837703)
- [Zinc deficiency co-treated with sodium arsenite] results in decreased expression of PAX4 mRNA (PMID 28837703)
- [Cadmium co-treated with Zinc] results in increased expression of SLC30A1 mRNA (PMID 21756885)
- [Cadmium co-treated with Zinc] results in increased expression of SLC39A10 mRNA (PMID 21756885)
- Zinc results in increased expression of and results in increased activity of SOD1 protein (PMID 27323295)
- [Nickel co-treated with Zinc] results in decreased expression of TBX1 mRNA (PMID 33645740)

Effects on cell and tissue processes:
- Zinc affects body morphogenesis, in Embryo, Nonmammalian (PMID 33645740)
- [Zinc co-treated with Nickel] affects body morphogenesis, in Embryo, Nonmammalian (PMID 33645740)
- Zinc results in decreased hatching, in Embryo, Nonmammalian (PMID 33645740)
- Zinc affects pericardium development, in Embryo, Nonmammalian (PMID 33645740)
- [Zinc co-treated with Nickel] affects pericardium development, in Embryo, Nonmammalian (PMID 33645740)
- sodium arsenite promotes the reaction [Zinc deficiency results in decreased positive regulation of locomotion involved in locomotory behavior], in Embryo, Nonmammalian (PMID 28837703)
- Zinc deficiency promotes the reaction [sodium arsenite results in decreased positive regulation of locomotion involved in locomotory behavior], in Embryo, Nonmammalian (PMID 28837703)
- Zinc affects spinal cord development, in Embryo, Nonmammalian (PMID 33645740)
- [Zinc co-treated with Nickel] affects spinal cord development, in Embryo, Nonmammalian (PMID 33645740)
- [sodium arsenite results in decreased zinc ion homeostasis] which results in decreased abundance of Zinc, in Embryo, Nonmammalian (PMID 28837703)
